MNXR187677: reaction in the MetaNetX namespace

Reaction: D-glucuronate + Alcohols = Alpha-D-Glucuronides + H2O
Not balanced or not checked.
Compounds:
- D-glucuronate (MNXM1105765; chebi:58720), C6H9O7, charge -1, SMILES O=C([O-])[C@H]1OC(O)[C@H](O)[C@@H](O)[C@@H]1O
- Alcohols (MNXM491162; seedM:cpd22318), HO*, charge 0, SMILES [*]O[H]
- Alpha-D-Glucuronides (MNXM491275; seedM:cpd22356), C6H8O7*, charge -1, SMILES [*]O[C@H]1O[C@H](C(=O)[O-])[C@@H](O)[C@H](O)[C@H]1O
- H2O (WATER; mnx:WATER), H2O, charge 0, SMILES [H]O[H]

The same reaction in each source database:
- ModelSEED rxn47858: H2O + Alpha-D-Glucuronides = Glucuronate + Alcohols
